Enzyme: Deleted entry
EC 1.12.99.2
Class: Oxidoreductases > Acting on hydrogen as donor > With unknown physiological acceptors

## Comment
Deleted entry: coenzyme-M-7-mercaptoheptanoylthreonine-phosphate-heterodisulfide hydrogenase. Now shown to be two enzymes, EC 1.12.98.3, Methanosarcina-phenazine hydrogenase and EC 1.8.98.1, CoB-CoM heterodisulfide reductase

## History
EC 1.12.99.2 created 1992, deleted 2002
